# cathepsin D
Class: enzyme
Family: A1: Pepsin
Genes: human CTSD; mouse Ctsd; rat Ctsd

Ligands:
- β-secretase inhibitor IV (inhibitor, inhibition; pKi 6.3; human; PMID 17432843)
- compound 1 [PMID: 10498202] (inhibitor, inhibition; pIC50 9.2; human; PMID 10498202)
- compound 3 [PMID: 8410973] (inhibitor, inhibition; pKi 7.7; human; PMID 8410973)
- compound 33 [PMID: 32003991] (inhibitor, inhibition; pIC50 8.6; human; PMID 32003991)
- grassystatin A (inhibitor, inhibition; pIC50 7.6; human; PMID 19715320)
- grassystatin G (inhibitor, inhibition; pIC50 7.2; human; PMID 40291136)